2-deoxy-D-ribose 1-phosphate degradation in Buchnera aphidicola subsp. Schizaphis graminum (strain Sg)

Class: Carbohydrate degradation

Sub-pathway: D-glyceraldehyde 3-phosphate and acetaldehyde from 2-deoxy-alpha-D-ribose 1-phosphate
Step 1 of 2: Phosphopentomutase, gene deoB (BUsg_522), UniProt Q8K936, EC 5.4.2.7
  2-deoxy-alpha-D-ribose 1-phosphate = 2-deoxy-D-ribose 5-phosphate [RHEA:27658]
  alpha-D-ribose 1-phosphate = D-ribose 5-phosphate [RHEA:18793]
  Cofactors: Mn(2+)
  Location: Cytoplasm
  Evidence for the pathway: by sequence model
